MNXR203355: reaction in the MetaNetX namespace

Reaction: (3R)-3-hydroxy-4-oxobutanoate + NADP(+) + H2O = (R)-malate + 2 H(+) + NADPH
Mass and charge balanced.
Compounds:
- (3R)-3-hydroxy-4-oxobutanoate (MNXM148316; chebi:138809), C4H5O4, charge -1, SMILES O=C[C@H](O)CC(=O)[O-]
- NADP(+) (MNXM5; chebi:58349), C21H25N7O17P3, charge -3, SMILES NC(=O)C1=CC=C[N+]([C@@H]2O[C@H](COP(=O)([O-])OP(=O)([O-])OC[C@H]3O[C@@H](N4C=NC5=C4N=CN=C5N)[C@H](OP(=O)([O-])[O-])[C@@H]3O)[C@@H](O)[C@H]2O)=C1
- H2O (WATER; mnx:WATER), H2O, charge 0, SMILES [H]O[H]
- (R)-malate (MNXM1608; chebi:15588), C4H4O5, charge -2, SMILES O=C([O-])C[C@@H](O)C(=O)[O-]
- H(+) (MNXM1; mnx:PROTON), H, charge 1, SMILES [H+]
- NADPH (MNXM738702; chebi:57783), C21H26N7O17P3, charge -4, SMILES NC(=O)C1=CN([C@@H]2O[C@H](COP(=O)([O-])OP(=O)([O-])OC[C@H]3O[C@@H](N4C=NC5=C4N=CN=C5N)[C@H](OP(=O)([O-])[O-])[C@@H]3O)[C@@H](O)[C@H]2O)C=CC1

The same reaction in each source database:
- Rhea 81423: (3R)-3-hydroxy-4-oxobutanoate + NADP(+) + H2O = (R)-malate + NADPH + 2 H(+)
